PRKCI: innate immunity interactions
Curated in InnateDB. Organism: Homo sapiens.

Complex of 3 interactors (physical association). anti bait coimmunoprecipitation, epithelial cell, colorectal adenocarcinoma cell line, PMID 12725730
Complex of 3 interactors (physical association). anti bait coimmunoprecipitation, epithelial cell, colorectal adenocarcinoma cell line, PMID 12725730; anti tag coimmunoprecipitation, epithelial cell, embryonic kidney cell line, PMID 12725730
Complex of 3 interactors (physical association). anti tag coimmunoprecipitation, kidney cell line, PMID 10356400
Complex of 3 interactors (physical association). coimmunoprecipitation, adrenal medulla cell, pheochromocytoma cell line, PMID 14684752
Complex of 3 interactors (physical association). pull down, PMID 11260256
Complex of 5 interactors (physical association). anti bait coimmunoprecipitation, epithelial cell, colorectal adenocarcinoma cell line, PMID 12725730
PARD6A interacts with PRKCI (physical association). anti bait coimmunoprecipitation, PMID 17057644; two hybrid, PMID 11260256; affinity chromatography technology, PMID 14676191; affinity chromatography technology, PMID 11257119; affinity chromatography technology, PMID 12813044; two hybrid, PMID 21516116
PARD6G interacts with PRKCI (physical association). two hybrid, PMID 11260256; affinity chromatography technology, PMID 14676191
PDPK1 interacts with PRKCI (physical association). two hybrid, PMID 10764742; pull down, embryonic kidney cell line, PMID 10764742
PRKCI interacts with ELAVL1 (physical association; PRKCI rna). anti bait coimmunoprecipitation, epithelial cell, cervical cancer cell line, PMID 19322201
PRKCI interacts with MAP2K5 (physical association). anti bait coimmunoprecipitation, PMID 11158308; affinity chromatography technology, PMID 12813044
PRKCI interacts with PARD6B (physical association). pull down, PMID 11260256; two hybrid, PMID 11260256; affinity chromatography technology, PMID 14676191; affinity chromatography technology, PMID 23718855; affinity chromatography technology, PMID 23439680
PRKCI interacts with SELL (physical association). pull down, T cell, T-lymphocyte cell line, PMID 15192100
PRKCI physically interacts with IRAK1 (physical interaction). coimmunoprecipitation, adrenal medulla cell, pheochromocytoma cell line, PMID 14684752
PRKCQ interacts with PRKCI (physical association). anti bait coimmunoprecipitation, PMID 17588663
SQSTM1 physically interacts with PRKCI (physical interaction). two hybrid, PMID 9566925; affinity chromatography technology, PMID 9566925; coimmunoprecipitation, epithelial cell, cervical cancer cell line, PMID 9566925; pull down, PMID 9566925; coimmunoprecipitation, PMID 12813044; pull down, PMID 12813044; pull down, PMID 16861740